peroxisomal biogenesis factor 8
KEGG ortholog K28901
Symbol: PEX8

## Pathways
  Peroxisome - yeast (map04149)
